Protein-protein interaction analysis by STRING
Epithelial-to-mesenchymal transition markers are differentially expressed in epithelial cancer cell lines after everolimus treatment. Bryan Ôrtero Perez Gonçalves, et al. Oncol Lett. 2020 Nov;20(5):158. PMC7471649, F6

Protein-protein interaction analysis by STRING. The data were extracted from curated databases (turquoise line) or determined experimentally (pink). The light purple line represents protein homology. The yellow line represents text-mining. Co-expressed proteins are linked by black line. The color of the node denotes the pathway in which proteins are involved.

Text mining of the figure suggests these Homo sapiens genes: ZEB1, CDH1, TGFB1, CDH3, FN1
